EC 2.1.1.88: 8-hydroxyquercetin 8-O-methyltransferase (BRENDA)
Synonyms: flavonol 8-O-methyltransferase, methyltransferase, flavonol 8-
MetaCyc pathways: gossypetin metabolism; phenylpropanoids methylation (ice plant)

Protein:
- Lotus corniculatus [Jay 1985]
- A0A1B1W6Z7; Streptomyces peucetius subsp. caesius, Streptomyces peucetius subsp. caesius ATCC 27952 [Parajuli 2018]
- OMT2 (Q6VMW0); Mentha x piperita [Willits 2004]

Reaction and mechanism:
- S-adenosyl-L-methionine + 3,5,7,8,3',4'-hexahydroxyflavone = S-adenosyl-L-homocysteine + 3,5,7,3',4'-pentahydroxy-8-methoxyflavone (mechanism); Lotus corniculatus [Jay 1985]

Natural substrates and products:
- S-adenosyl-L-methionine + 3,3',4',5,7,8-hexahydroxyflavone -> S-adenosyl-L-homocysteine + 3,3',4',5,7-pentahydroxy-8-methoxyflavone; Lotus corniculatus [Jay 1985]
- S-adenosyl-L-methionine + 8-hydroxykaempferol -> S-adenosyl-L-homocysteine + 8-methoxykaempferol; Lotus corniculatus [Jay 1985]

Substrates and products:
- not: glycosides of 8-hydroxyflavonols; Lotus corniculatus [Jay 1985]
- the enzyme shows a broad substrate specificity. SpOMT7740 catalyzes the O-methylation reaction to form various natural and non-natural O-methoxides, includes 7-hydroxy-8-O-methoxy flavone, 3-O-methoxy flavone, three mono-, di-, and tri-O-methoxy genistein, mono-O-methoxy phloretin, mono-O-methoxy luteolin, 3-O-methoxy beta-sitosterol, and O-methoxy anthraquinones (emodin and aloe emodin) and O-methoxy anthracycline (daunorubicin) exhibiting diverse substrate flexibility. Mass spectrometric analysis of reaction products. 7,8-Dihydroxyflavone is the best substrate for bioconversion to 7-hydroxy-8-O-methoxy flavone. The enzyme seems to prefer methylation of hydroxy groups at C8 position. No or poor activity with doxorubicin and daunorubicin; Streptomyces peucetius subsp. caesius, Streptomyces peucetius subsp. caesius ATCC 27952 [Parajuli 2018]
- S-adenosyl-L-methionine + 3,3',4',5,7,8-hexahydroxyflavone -> S-adenosyl-L-homocysteine + 3,3',4',5,7-pentahydroxy-8-methoxyflavone (i.e. 8-hydroxyquercetin; product: i.e. 8-methoxyquercetin); Lotus corniculatus [Jay 1985]
- S-adenosyl-L-methionine + 3,5,7,8,3',4'-hexahydroxyflavone -> S-adenosyl-L-homocysteine + 3,5,7,3',4'-pentahydroxy-8-methoxyflavone; Streptomyces peucetius subsp. caesius, Streptomyces peucetius subsp. caesius ATCC 27952 [Parajuli 2018]
- S-adenosyl-L-methionine + 3-hydroxyflavone -> S-adenosyl-L-homocysteine + 3-methoxyflavone (lower activity); Streptomyces peucetius subsp. caesius, Streptomyces peucetius subsp. caesius ATCC 27952 [Parajuli 2018]
- S-adenosyl-L-methionine + 7,8-dihydroxyflavone -> S-adenosyl-L-homocysteine + 7-hydroxy-8-methoxyflavone (best substrate); Streptomyces peucetius subsp. caesius, Streptomyces peucetius subsp. caesius ATCC 27952 [Parajuli 2018]
- S-adenosyl-L-methionine + aloe emodin -> S-adenosyl-L-homocysteine + 8-methoxy-1-hydroxy-3-(hydroxymethyl)anthracene-9,10-dione (low activity); Streptomyces peucetius subsp. caesius [Parajuli 2018]
- S-adenosyl-L-methionine + beta-sitosterol -> S-adenosyl-L-homocysteine + 3-methoxy-beta-sitosterol (low activity); Streptomyces peucetius subsp. caesius [Parajuli 2018]
- S-adenosyl-L-methionine + emodin -> S-adenosyl-L-homocysteine + questin (low activity); Streptomyces peucetius subsp. caesius, Streptomyces peucetius subsp. caesius ATCC 27952 [Parajuli 2018]
- S-adenosyl-L-methionine + genistein -> S-adenosyl-L-homocysteine + O-methoxy-genistein (when genistein is used as substrate, mass spectras of three O-methoxy genistein (mono-, di-, and tri-O-methoxy genistein) are detected, low activity); Streptomyces peucetius subsp. caesius [Parajuli 2018]
- S-adenosyl-L-methionine + luteolin -> S-adenosyl-L-homocysteine + mono-methoxy-luteolin (lower activity); Streptomyces peucetius subsp. caesius [Parajuli 2018]
- S-adenosyl-L-methionine + phloretin -> S-adenosyl-L-homocysteine + mono-methoxy-phloretin (lower activity); Streptomyces peucetius subsp. caesius [Parajuli 2018]

Cofactors:
- S-adenosyl-L-methionine; Streptomyces peucetius subsp. caesius [Parajuli 2018]

Metals and ions:
- no or poor effect by Ca2+, Ni2+, Fe2+, Fe3+, and EDTA; Streptomyces peucetius subsp. caesius [Parajuli 2018]
- Mg2+ (required); Lotus corniculatus [Jay 1985]
- Mg2+ (required, best cation); Streptomyces peucetius subsp. caesius [Parajuli 2018]

Inhibitors (-):
- 8-Methoxykaempferol (product inhibition, competitive with respect to 8-hydroxykaempferol); Lotus corniculatus [Jay 1985]
- Co2+ (complete inhibition); Streptomyces peucetius subsp. caesius [Parajuli 2018]
- Cu2+ (complete inhibition); Streptomyces peucetius subsp. caesius [Parajuli 2018]
- EDTA (in absence of Mg2+); Lotus corniculatus [Jay 1985]
- S-adenosyl-L-homocysteine (product inhibition, non-competitive with respect to S-adenosyl-L-methionine); Lotus corniculatus [Jay 1985]
- Zn2+ (complete inhibition); Streptomyces peucetius subsp. caesius [Parajuli 2018]

KM:
- 0.0013 mM for 8-Hydroxykaempferol; Lotus corniculatus [Jay 1985]
- 0.053 mM for S-adenosyl-L-methionine; Lotus corniculatus [Jay 1985]

Function:
- O-methyltransferases (OMTs) are commonly regiospecific; Streptomyces peucetius subsp. caesius [Parajuli 2018]
- evolution (O-methyltransferases (OMTs) are categorized into three classes, where class 1 and class 2 are involved in the methylation of phenolic hydroxyl residues and class 3 is involved in the methylation of carboxyl groups to yield methyl esters); Streptomyces peucetius subsp. caesius [Parajuli 2018]
- metabolism (methyltransferases are involved in post-modification during biosynthesis of secondary metabolites performing terminal modification); Streptomyces peucetius subsp. caesius [Parajuli 2018]

Source tissue:
- bud; Lotus corniculatus [Jay 1985]

Subunits:
- x * 38000, recombinant enzyme, SDS-PAGE; Streptomyces peucetius subsp. caesius [Parajuli 2018]

Molecular weight:
- 55000 Da (gel filtration); Lotus corniculatus [Jay 1985]

pH optimum:
- 7-7.5 (recombinant enzyme); Streptomyces peucetius subsp. caesius [Parajuli 2018]
- 7.9; Lotus corniculatus [Jay 1985]

pH range:
- 3-11.3 (activity range, recombinant enzyme); Streptomyces peucetius subsp. caesius [Parajuli 2018]

Temperature optimum:
- 37 °C (recombinant enzyme); Streptomyces peucetius subsp. caesius [Parajuli 2018]

Temperature range:
- 20-75 °C (activity range, recombinant enzyme); Streptomyces peucetius subsp. caesius [Parajuli 2018]

Cloning:
- expression in Escherichia coli; Mentha x piperita [Willits 2004]
- gene SpOMT7740, sequence comparisons and phylogenetic analysis, recombinant expression in Escherichia coli strain BL21(DE3), subcloning in Escherichia coli strain XL-1 Blue; Streptomyces peucetius subsp. caesius [Parajuli 2018]

Purification:
- 1230fold; Lotus corniculatus [Jay 1985]
- recombinant enzyme from Escherichia coli strain BL21(DE3); Streptomyces peucetius subsp. caesius [Parajuli 2018]

Application:
- synthesis (O-methyltransferases (OMTs) from microorganism sources have broad scope to methylate diverse classes of plant natural products to synthesize methyl derivatives. Enzyme SpOMT2884 from Streptomyces peucetius cloned into Escherichia coli shows the possibility of generating diverse O-methyl flavonoids 7,8-dihydroxyflavone (7,8-DHF), luteolin, quercetin, rutin, naringenin, daidzein, and formononetin); Streptomyces peucetius subsp. caesius [Parajuli 2018]

Names used:
- see also 2.1.1.283, cf. EC 2.1.1.42; Streptomyces peucetius subsp. caesius [Parajuli 2018]
- CGZ69_28180; Streptomyces peucetius subsp. caesius [Parajuli 2018]
- O-methyltransferase; Streptomyces peucetius subsp. caesius [Parajuli 2018]
- OMT; Streptomyces peucetius subsp. caesius [Parajuli 2018]
- SpOMT7740; Streptomyces peucetius subsp. caesius [Parajuli 2018]

References:
[Jay 1985] Jay, M.; De Luca, V.; Ibrahim, R.K. Purification, properties and kinetic mechanism of flavonol 8-O-methyltransferase from Lotus corniculatus L (1985), Eur. J. Biochem., 153, 321-325.
[Willits 2004] Willits, M.G.; Giovanni, M.; Prata, R.T.N.; Kramer, C.M.; De Luca, V.; Steffens, J.C.; Graser, G. Bio-fermentation of modified flavonoids: an example of in vivo diversification of secondary metabolites (2004), Phytochemistry, 65, 31-41.
[Parajuli 2018] Parajuli, P.; Pandey, R.P.; Nguyen, T.H.T.; Dhakal, D.; Sohng, J.K. Substrate scope of O-methyltransferase from Streptomyces peucetius for biosynthesis of diverse natural products methoxides (2018), Appl. Biochem. Biotechnol., 184, 1404-1420 .